Holo-Base-off-His-on-Enzymes (cpd36192) in ModelSEED biochemistry

formula C78H108CoN21O18PR2, charge 1; SMILES *[NH2+][C@@H](Cc1c[nH]c[n+]1[Co-3]123([CH2][C@H]4O[C@@H](n5cnc6c(N)ncnc65)[C@H](O)[C@@H]4O)[N]4C5=C(C)C6=[N+]1C(=CC1=[N+]2C(=C(C)C2=[N+]3[C@@](C)([C@H]4[C@H](CC(N)=O)[C@@]5(C)CCC(=O)NC[C@@H](C)OP(=O)([O-])O[C@H]3[C@@H](O)[C@@H](n4cnc5cc(C)c(C)cc54)O[C@@H]3CO)[C@@](C)(CC(N)=O)[C@@H]2CCC(N)=O)[C@@](C)(CC(N)=O)[C@@H]1CCC(N)=O)C(C)(C)[C@@H]6CCC(N)=O)C(*)=O

Synonyms: a holo-["base-off/His-on" B12-enzyme]

MetaCyc Holo-Base-off-His-on-Enzymes

Formed in:
- 2 ATP + 5 H+ + 2 Protein-Histidines + Reduced-Flavoproteins + 2 CPD-20918 <=> 2 Triphosphate + 4 RH + Oxidized-Flavoproteins + 2 Holo-Base-off-His-on-Enzymes (rxn43665)
- 3 H+ + Protein-Histidines + B12-Corrinoid-Adenosyltranferase <=> RH + Holo-Base-off-His-on-Enzymes (rxn45042)